# MAPK group

Organism: Rattus norvegicus
Source: Phospho.ELM

Substrates and sites (1):
- Lipe (lipase E, hormone sensitive type): S900 SFKGNSEPSDSPEMSQSMETL; PMID 15294048
